EC 2.3.1.288: 2-O-sulfo trehalose long-chain-acyltransferase (BRENDA)
Synonyms: papA2, Rv3820c, trehalose-2-sulfate acyltransferase
MetaCyc pathways: mycobacterial sulfolipid biosynthesis

Tahir, R.; Sehgal, S.; Ijaz, A. In silico comparative modeling of PapA1 and PapA2 proteins involved in Mycobacterium tuberculosis sulfolipid-1 biosynthesis pathway (2012), Int. J. Bioautomation, 16, 155-164 .
Organisms: Mycobacterium tuberculosis, Mycobacterium tuberculosis H37Rv
Protein: papA2 (P9WIK7) [Mycobacterium tuberculosis, Mycobacterium tuberculosis H37Rv]
Crystal structure: molecular modeling of structure [Mycobacterium tuberculosis]

Seeliger, J.C.; Holsclaw, C.M.; Schelle, M.W.; Botyanszki, Z.; Gilmore, S.A.; Tully, S.E.; Niederweis, M.; Cravatt, B.F.; Leary, J.A.; Bertozzi, C.R. Elucidation and chemical modulation of sulfolipid-1 biosynthesis in Mycobacterium tuberculosis (2012), J. Biol. Chem., 287, 7990-8000 .
Organisms: Mycobacterium tuberculosis, Mycobacterium tuberculosis ATCC 25618
Protein: papA2 (P9WIK7) [Mycobacterium tuberculosis, Mycobacterium tuberculosis ATCC 25618]
Function: physiological function (sulfolipid SL-1 biosynthesis is initiated by sulfotransferase by sulfating the abundant disaccharide trehalose to form T2S. The acyltransferase PapA2 then catalyzes the esterification of T2S at the 2'-position to generate a monoacylated intermediate. The polyketide synthase Pks2 synthesizes methyl-branched (hydroxy)phthioceranoyl chains. PapA1 transfers the product of Pks2 to the 3'-position of the monoacylated intermediate, yielding adiacylated species. Additional acylations at the 6- and 6'-positions produce fully elaborated SL-1) [Mycobacterium tuberculosis]
Localisation: membrane (membrane-associated) [Mycobacterium tuberculosis]

Bhatt, K.; Gurcha, S.S.; Bhatt, A.; Besra, G.S.; Jacobs, W.R. Two polyketide-synthase-associated acyltransferases are required for sulfolipid biosynthesis in Mycobacterium tuberculosis (2007), Microbiology, 153, 513-520 .
Organisms: Mycobacterium tuberculosis, Mycobacterium tuberculosis ATCC 25618
Protein: papA2 (P9WIK7) [Mycobacterium tuberculosis, Mycobacterium tuberculosis ATCC 25618]
Function: physiological function (deletion of PapA2 gene abolishes sulfolipid-I production. Both acyltransferases PapA1 and PapA2 are required for all acylation steps of sulfolipid-I assembly) [Mycobacterium tuberculosis]
Variants: D170A (catalytically inactive) [Mycobacterium tuberculosis]; H166A (catalytically inactive) [Mycobacterium tuberculosis]
Names used: papA2 [Mycobacterium tuberculosis]; Rv3820c [Mycobacterium tuberculosis]; trehalose-2-sulfate acyltransferase [Mycobacterium tuberculosis]

Kumar, P.; Schelle, M.W.; Jain, M.; Lin, F.L.; Petzold, C.J.; Leavell, M.D.; Leary, J.A.; Cox, J.S.; Bertozzi, C.R. PapA1 and PapA2 are acyltransferases essential for the biosynthesis of the Mycobacterium tuberculosis virulence factor sulfolipid-1 (2007), Proc. Natl. Acad. Sci. USA, 104, 11221-11226 .
Organisms: Mycobacterium tuberculosis, Mycobacterium tuberculosis ATCC 25618
Protein: papA2 (P9WIK7) [Mycobacterium tuberculosis, Mycobacterium tuberculosis ATCC 25618]
Substrates and products: palmitoyl-CoA + 2-O-sulfo-alpha,alpha-trehalose -> 2-O-sulfo-2'-palmitoyl-alpha,alpha-trehalose + CoA [Mycobacterium tuberculosis, Mycobacterium tuberculosis ATCC 25618]
KM: 0.006 mM for palmitoyl-CoA (pH 7.5, 25°C) [Mycobacterium tuberculosis]; 2.5 mM for 2-O-sulfo-alpha,alpha-trehalose (pH 7.5, 25°C) [Mycobacterium tuberculosis]
kcat: 0.0032 s-1 for palmitoyl-CoA (pH 7.5, 25°C) [Mycobacterium tuberculosis]; 0.0067 s-1 for 2-O-sulfo-alpha,alpha-trehalose (pH 7.5, 25°C) [Mycobacterium tuberculosis]
Function: physiological function (acyltransferases PapA2 and PapA1 are responsible for the sequential acylation of trehalose-2-sulfate to form diacetylated intermediate SL1278 and are essential for sulfolipid SL-1 biosynthesis. In vitro, recombinant PapA2 converts T2S to 2'-palmitoyl T2S, and PapA1 further elaborates this SL-1 intermediate to an analog of SL1278. Disruption of PapA2 and PapA1 genes results in loss of SL-1 (and SL1278). The deletions do not appear to affect bacterial replication, trafficking or virulence) [Mycobacterium tuberculosis]